# SARS-CoV-2 9b complex
Organism: Severe acute respiratory syndrome coronavirus 2
Complex Portal accession: CPX-6100
Also called: SARS-CoV-2 ap9b complex; SARS-CoV-2 ORF9b complex
Assembly: Homodimer

Outer mitochondrial membrane-attached complex of SARS-CoV-2 coronavirus that triggers proteasome-mediated degradation of DNM1L (O00429) and the MAVS signalosome components MAVS, TRAF3, TRAF6 and TOM70. Although the precise mechanisms remain unknown, it leads to suppression of mitochondrial fission, triggers mitochondria elongation, decreases type I interferon signalling and triggers formation of autophagosomes.

Properties: Twisted chains of ORF-9b dimers form an open three-dimensional mesh, via end-to-end packing of dimers via respective beta-sheets.

Gene Ontology: positive regulation of autophagosome assembly (GO:2000786); outer mitochondrial membrane protein complex (GO:0098799); negative regulation of mitochondrial fission (GO:0090258); suppression by virus of host type I interferon-mediated signaling pathway (GO:0039502); negative regulation of defense response to virus (GO:0050687)

Components:
9b (ORF9b protein, UniProt P0DTD2), 2 copies

Disease: Severe acute respiratory syndrome (SARS) [EFO:0000694]: A viral respiratory infection caused by the SARS coronavirus. It is transmitted through close person-to-person contact. It is manifested with high fever, headache, dry cough and myalgias. It may progress to pneumonia and cause death.
PDB structures: 7ye8, 7ye7
Evidence: physical interaction evidence used in manual assertion (ECO:0000353); wwpdb:6z4u
References: PMID 16843897, PMID 25135833, PMID 32728199